LexA regulon
Shewanella piezotolerans WP3, RegPrecise 3

Biological process: SOS response
Effector: DNA damage
Regulator family: LexA
Regulator locus tag: swp_4821
Regulog: LexA - Shewanellaceae
Regulator type: Transcription factor
Regulation mode: repressor
Size: 12 genes in 8 operons
Method: comparative genomics reconstruction; positions are relative to the first gene's start codon

Regulated operons:
Operon recG
  Site: ATATGTATAAATTTACAGTG at -21 (score 4.8)
  recG (swp_0309): ATP-dependent DNA helicase RecG (EC 3.6.1.-)
Operon lexA-sulA
  Sites: TACTGTATATACTAACAGGT at -45 (score 5.2); TACTGTATAGAAAAACAGGT at -26 (score 5)
  lexA (swp_4821): SOS-response repressor and protease LexA (EC 3.4.21.88)
  sulA (swp_4822): Cell division inhibitor sulA
Operon topB
  Site: TACTGTTAATTTATACAGTG at -36 (score 5.8)
  topB (swp_3111): DNA topoisomerase III (EC 5.99.1.2)
Operon recA
  Site: TACTGTATGATTGTACAGTA at -123 (score 5.6)
  recA (swp_1366): Recombinase A
Operon recN
  Sites: TACTGTATAGAAAAACAGTA at -61 (score 5.7); TACTGTTTATCAATACAGTG at -39 (score 5.6)
  recN (swp_1346): DNA repair protein RecN
Operon dinG-SO1818-SO1817
  Site: CACTGTTATTATGTACAGCA at -10 (score 5.4)
  dinG (swp_3212): ATP-dependent helicase DinG/Rad3
  SO1818 (swp_3214): protein of unknown function DUF81
  SO1817 (swp_3216): Primosomal replication protein N prime-like protein
Operon yebG-yebR
  Site: TACTGTATATAAAAACAGTG at 11 (score 6)
  yebG (swp_2821): SOS regulon DNA damage-inducible protein
  yebR (swp_2820): COG1956, GAF domain-containing protein
Operon dinB
  Site: TACTGTTTTTATATACAGTA at -95 (score 6.1)
  dinB (swp_1179): DNA polymerase IV (EC 2.7.7.7)
